Relations of Homo sapiens MIR5704 in Comparative Toxicogenomics Database, through Pathway Commons

MIR5704 is affected by sodium arsenite [PMID 28972549].